Organism: Mus musculus
Source: CORUM 5.0

Subunits:
1. Pik3ap1
2. Pik3cd
3. Pik3r1

Complex: Pik3ap1-Pik3cd-Pik3r1 complex